Pathway figure: Targeting TRAF3 Downstream Signaling Pathways in B cell Neoplasms
Paper: Targeting TRAF3 Downstream Signaling Pathways in B cell Neoplasms. Carissa R Moore, et al. J Cancer Sci Ther. 2015 Feb;7(2):67-74. PMC4422099, F2
Text mining of the figure suggests these Homo sapiens genes: TRAF3, MCC, PHB2, PARP1, PHB1

Caption: To test whether constitutive NF-κB2 activation can serve as a therapeutic target in B cell neoplasms, we employed genetic and pharmacological means to target the NF-κB2 pathway. Our results demonstrated that lentiviral shRNA vector-mediated knockdown of NF-κB2 robustly inhibits the proliferation and induces apoptosis in TRAF3−/− B lymphoma cells. We also found that oridonin, an inhibitor of NF-κB2, exhibits potent anti-tumor activities on TRAF3−/− B lymphomas and human MM. To restore PKCδ nuclear levels, we tested two pharmacological activators of PKCδ nuclear translocation, AD 198 and PEP005. We found that AD 198, but not PEP005, potently kills malignant B cells. However, AD 198 does not induce PKCδ nuclear translocation but specifically targets c-Myc in malignant B cells. Therefore, further studies (using genetic means or more specific PKCδ activators) are required to evaluate the therapeutic potential of activating PKCδ nuclear translocation in B cell neoplasms. Interestingly, TRAF3−/− B cells purified from young B-TRAF3−/− mice exhibit prolonged survival but do not proliferate autonomously, and are therefore premalignant B cells. This suggests that additional oncogenic alterations are required for B lymphomagenesis. To identify such secondary oncogenic alterations, we performed a microarray analysis and identified 160 up-regulated genes and 244 down-regulated genes in TRAF3−/− B lymphomas. Among these, we further studied a novel oncogene, MCC, and a new isoform of Sox5, Sox5-BLM, expressed in TRAF3−/− B lymphomas. Since our proteomic data identified PARP1 and PHB2/PHB1 as two signaling hubs of MCC in human MM cells, we are currently testing the therapeutic efficacy of PARP1 inhibitors and PHB ligands in B cell neoplasms with TRAF3 inactivation or aberrant MCC expression.
